Nitric Oxide Signaling and Its Association with Ubiquitin-Mediated Proteasomal Degradation in Plants
Nitric Oxide Signaling and Its Association with Ubiquitin-Mediated Proteasomal Degradation in Plants. Anjali Pande, et al. Int J Mol Sci. 2022 Feb;23(3):1657. PMC8835921, F1

An exemplified model for understanding the N-degron pathway involving ubiquitin proteasomal degradation of ERF-VII (for example, RELATED TO AP2 3, RAP2.3) TF as a part of the NO sensing mechanism in plants. The N-terminal methionine is cleaved by MAPs exposing the second residue, cysteine (Cys). Cysteine gets oxidized by the action of PCOs. In this step, the role of NO is also reported, so possible NO-mediated oxidation of cysteine residue via PTMs still needs to be explored. The oxidized cysteine (Cys*) of the target protein then undergoes arginylation by Arg-tRNA and is catalyzed by ATE1, which helps in its recognition by PRT6 N-recognin for its ubiquitin-mediated proteolysis. MAPs—aminopeptidases; PCOs—plant cysteine oxidases; PTMs—post-translational modifications; ATE1—arginyl-transferases; PRT6—proteolysis 6 E3 ligases. The model structure of RAP2.3 was obtained from UniProt (https://www.uniprot.org/uniprot/P42736#structure accessed on 19 December 2021). The structure of Arg-tRNAArg and ATE1 is reprinted (adapted) with permission from [].
